23-epi-26-deoxyactein
Mus musculus, Comparative Toxicogenomics Database, MeSH C457248

Interactions in context:
- 23-epi-26-deoxyactein inhibits the reaction [Antimycin A results in decreased phosphorylation of CREB1 protein] (PMID 22180388)
- 23-epi-26-deoxyactein inhibits the reaction [Antimycin A results in increased expression of IL6 protein] (PMID 21910134)
- 23-epi-26-deoxyactein inhibits the reaction [Antimycin A results in increased expression of TNF protein] (PMID 21910134)
- 23-epi-26-deoxyactein inhibits the reaction [Antimycin A results in increased expression of TNFSF11 protein] (PMID 21910134)

Effects on cell and tissue processes:
- 23-epi-26-deoxyactein inhibits the reaction [Antimycin A results in decreased activation of protein kinase B activity], in Osteoblasts, Cell Line (PMID 22180388)
- 23-epi-26-deoxyactein inhibits the reaction [Antimycin A results in decreased mitochondrial electron transport, cytochrome c to oxygen], in Osteoblasts, Cell Line (PMID 22180388)
- 23-epi-26-deoxyactein inhibits the reaction [Antimycin A results in increased negative regulation of ATP biosynthetic process], in Osteoblasts, Cell Line (PMID 22180388)
- 23-epi-26-deoxyactein inhibits the reaction [Antimycin A results in increased negative regulation of cell population proliferation], in Osteoblasts, Cell Line (PMID 22180388)
- 23-epi-26-deoxyactein inhibits the reaction [[Antimycin A results in decreased thioredoxin-disulfide reductase activity] which results in increased negative regulation of oxidoreductase activity], in Osteoblasts, Cell Line (PMID 22180388)
- 23-epi-26-deoxyactein inhibits the reaction [Antimycin A results in increased negative regulation of phosphatidylinositol 3-kinase activity], in Osteoblasts, Cell Line (PMID 22180388)
- 23-epi-26-deoxyactein results in increased positive regulation of alkaline phosphatase activity, in Osteoblasts, Cell Line (PMID 21910134)
- 23-epi-26-deoxyactein results in increased positive regulation of biomineral tissue development, in Osteoblasts, Cell Line (PMID 21910134)
- 23-epi-26-deoxyactein inhibits the reaction [Antimycin A results in increased positive regulation of cardiolipin metabolic process], in Osteoblasts, Cell Line (PMID 22180388)
- 23-epi-26-deoxyactein inhibits the reaction [[Antimycin A results in increased positive regulation of cardiolipin metabolic process] which results in increased oxidation of Cardiolipins], in Osteoblasts, Cell Line (PMID 22180388)
- 23-epi-26-deoxyactein inhibits the reaction [Antimycin A results in increased positive regulation of cell death], in Osteoblasts, Cell Line (PMID 22180388)
- 23-epi-26-deoxyactein results in increased positive regulation of cell population proliferation, in Osteoblasts, Cell Line (PMID 21910134)
- 23-epi-26-deoxyactein results in increased positive regulation of collagen biosynthetic process, in Osteoblasts, Cell Line (PMID 21910134)
- 23-epi-26-deoxyactein inhibits the reaction [Antimycin A results in increased positive regulation of cytosolic calcium ion concentration], in Osteoblasts, Cell Line (PMID 22180388)
- 23-epi-26-deoxyactein inhibits the reaction [Antimycin A results in decreased positive regulation of mitochondrial membrane potential], in Osteoblasts, Cell Line (PMID 22180388)
- 23-epi-26-deoxyactein inhibits the reaction [Antimycin A results in increased positive regulation of reactive oxygen species biosynthetic process], in Osteoblasts, Cell Line (PMID 21910134)
- 23-epi-26-deoxyactein inhibits the reaction [Antimycin A results in increased positive regulation of superoxide anion generation], in Osteoblasts, Cell Line (PMID 21910134)
- 23-epi-26-deoxyactein inhibits the reaction [Antimycin A results in decreased thioredoxin-disulfide reductase activity], in Osteoblasts, Cell Line (PMID 22180388)
- 23-epi-26-deoxyactein inhibits the reaction [Antimycin A results in increased tyrosine metabolic process], in Osteoblasts, Cell Line (PMID 22180388)
- 23-epi-26-deoxyactein inhibits the reaction [[Antimycin A results in increased tyrosine metabolic process] which results in increased abundance of Nitro Compounds], in Osteoblasts, Cell Line (PMID 22180388)
